# ANO10
Organism: Homo sapiens
Identifier: Q9NW15
Protein name: Anoctamin-10

Regulation collected from pathway and interaction resources:
AR (Androgen receptor) regulates transcription of ANO10 [HTRIdb; PMID 20610535]
FOXP3 (Forkhead box protein P3) regulates transcription of ANO10 [HTRIdb; PMID 20554955]

Intercellular roles and location: intracellular, plasma membrane, transmembrane